Pathway: molybdopterin biosynthesis
Organism: Rhodopirellula baltica (strain DSM 10527 / NCIMB 13988 / SH1)

Class: Cofactor biosynthesis

Member: GTP 3',8-cyclase, gene moaA (RB4069), UniProt Q7UT69, EC 4.1.99.22
  GTP + AH2 + S-adenosyl-L-methionine = (8S)-3',8-cyclo-7,8-dihydroguanosine 5'-triphosphate + 5'-deoxyadenosine + L-methionine + A + H(+) [RHEA:49576]
  Cofactors: [4Fe-4S] cluster
  Function: Catalyzes the cyclization of GTP to (8S)-3',8-cyclo-7,8-dihydroguanosine 5'-triphosphate.
  Evidence for the pathway: by sequence model
Member: Cyclic pyranopterin monophosphate synthase, gene moaC (RB7175), UniProt Q7UP45, EC 4.6.1.17
  (8S)-3',8-cyclo-7,8-dihydroguanosine 5'-triphosphate = cyclic pyranopterin phosphate + diphosphate [RHEA:49580]
  Function: Catalyzes the conversion of (8S)-3',8-cyclo-7,8-dihydroguanosine 5'-triphosphate to cyclic pyranopterin monophosphate (cPMP).
  Evidence for the pathway: by sequence model
